MAPK7
Rattus norvegicus, iPTMnet

Note: the organism is that of the substrates

Substrates (phosphorylation sites) (1):
- Sgk1 (serum/glucocorticoid regulated kinase 1): S78 (UniProt); PMID 16006511
